One subsystem of iECs_1301, a genome-scale metabolic model of Escherichia coli O157:H7 str. Sakai: 14 reactions and 14 genes.

reaction | equation | compartment | EC | gene rule | PMID
D-serine dehydrogenase | NADP+ + D-Serine <=> 2-Aminomalonate semialdehyde + H+ + NADPH | cytosol | - | ECs2148 | -
L-serine dehydrogenase | NADP+ + L-Serine <=> 2-Aminomalonate semialdehyde + H+ + NADPH | cytosol | 1.1.1.276 | ECs2148 | -
Glycerate kinase | ATP + (R)-Glycerate => D-Glycerate 2-phosphate + ADP + H+ | cytosol | 2.7.1.31, 2.7.1.165 | ECs4002 | -
N-methyltryptophan oxidase | N-Methyltryptophan + H2O + O2 => Formaldehyde + Hydrogen peroxide + L-Tryptophan | cytosol | 1.5.3.2 | ECs1437 | -
Phosphoglycerate dehydrogenase | 3-Phospho-D-glycerate + NAD+ => 3-Phosphohydroxypyruvate + H+ + NADH | cytosol | 1.1.1.95 | ECs3784 | -
Phosphoserine transaminase | 3-Phosphohydroxypyruvate + L-Glutamate => 2-Oxoglutarate + O-Phospho-L-serine | cytosol | 2.6.1.52 | ECs0990 | -
Phosphoserine phosphatase (L-serine) | H2O + O-Phospho-L-serine => Phosphate + L-Serine | cytosol | 3.1.3.3 | ECs5346 | -
Glycine hydroxymethyltransferase, reversible | L-Serine + 5,6,7,8-Tetrahydrofolate <=> Glycine + H2O + 5,10-Methylenetetrahydrofolate | cytosol | 2.1.2.1 | ECs3417 | -
Glycine C-acetyltransferase | Acetyl-CoA + Glycine <=> L-2-Amino-3-oxobutanoate + CoA | cytosol | 2.3.1.29, 2.3.1.37 | ECs4495 | -
L-serine deaminase | L-Serine => Ammonium + Pyruvate | cytosol | 4.3.1.15, 4.3.1.19, 4.3.1.17 | ECs3657 or ECs2523 or ECs2523 or ECs4645 | -
Phospho-L-serine phosphatase (periplasmic) | H2O + O-Phospho-L-serine => Phosphate + L-Serine | periplasm | 3.1.3.3 | ECs5037 | -
Sarcosine oxidase | H2O + O2 + Sarcosine => Formaldehyde + Glycine + Hydrogen peroxide | cytosol | 1.5.3.1 | ECs1437 | -
D-serine deaminase | D-Serine => Ammonium + Pyruvate | cytosol | 4.3.1.18 | ECs3245 | -
L-threonine dehydrogenase | NAD+ + L-Threonine => L-2-Amino-3-oxobutanoate + H+ + NADH | cytosol | 1.1.1.103 | ECs4494 | -

Subsystem: Glycine and Serine Metabolism